Relations of Homo sapiens PLCD4 in HumanCyc, through Pathway Commons
Pathway Commons derived these pairs by rule from the database's reactions. Any PMIDs belong to those reactions, and may not test the pair.

PLCD4 catalyses a step that follows the step catalysed by TPTE2.
PLCD4 catalyses a step that precedes the step catalysed by AGK; CEPT1 [PMID 1644792, 2167438, 7607669, 7612006, 7633416, 7789993 and 22 more]; DAGLA [PMID 14610053]; DAGLB [PMID 14610053]; DGAT1 [PMID 1644792, 2167438, 7607669, 7612006, 7633416, 7789993 and 21 more]; DGAT2 [PMID 1644792, 2167438, 7607669, 7612006, 7633416, 7789993 and 21 more]; DGKA [PMID 1644792, 2167438, 7607669, 7612006, 7633416, 7789993 and 16 more]; DGKB [PMID 1644792, 2167438, 7607669, 7612006, 7633416, 7789993 and 16 more]; DGKD [PMID 1644792, 2167438, 7607669, 7612006, 7633416, 7789993 and 16 more]; DGKE; DGKG [PMID 1644792, 2167438, 7607669, 7612006, 7633416, 7789993 and 16 more]; DGKH [PMID 1644792, 2167438, 7607669, 7612006, 7633416, 7789993 and 16 more]; DGKI [PMID 1644792, 2167438, 7607669, 7612006, 7633416, 7789993 and 16 more]; DGKK; DGKQ [PMID 1644792, 2167438, 7607669, 7612006, 7633416, 7789993 and 16 more]; DGKZ [PMID 1644792, 2167438, 7607669, 7612006, 7633416, 7789993 and 16 more]; INPP5F; LIPE [PMID 8812477]; MOGAT1; MOGAT3; SELENOI [PMID 1644792, 2167438, 7607669, 7612006, 7633416, 7789993 and 22 more].